4-(5-benzo(1,3)dioxol-5-yl-4-pyridin-2-yl-1H-imidazol-2-yl)benzamide (part 53 of 119)
Homo sapiens, Comparative Toxicogenomics Database, MeSH C459179

- [NOG protein co-treated with Phenylmercuric Acetate co-treated with dorsomorphin co-treated with 4-(5-benzo(1,3)dioxol-5-yl-4-pyridin-2-yl-1H-imidazol-2-yl)benzamide] results in decreased expression of IGLON5 mRNA (PMID 27188386)
- [NOG protein co-treated with Phenylmercuric Acetate co-treated with dorsomorphin co-treated with 4-(5-benzo(1,3)dioxol-5-yl-4-pyridin-2-yl-1H-imidazol-2-yl)benzamide] results in decreased expression of IGSF1 mRNA (PMID 27188386)
- [NOG protein co-treated with Valproic Acid co-treated with dorsomorphin co-treated with 4-(5-benzo(1,3)dioxol-5-yl-4-pyridin-2-yl-1H-imidazol-2-yl)benzamide] results in increased expression of IGSF10 mRNA (PMID 27188386)
- [NOG protein co-treated with entinostat co-treated with dorsomorphin co-treated with 4-(5-benzo(1,3)dioxol-5-yl-4-pyridin-2-yl-1H-imidazol-2-yl)benzamide] results in decreased expression of IGSF11 mRNA (PMID 27188386)
- [NOG protein co-treated with Phenylmercuric Acetate co-treated with dorsomorphin co-treated with 4-(5-benzo(1,3)dioxol-5-yl-4-pyridin-2-yl-1H-imidazol-2-yl)benzamide] results in increased expression of IGSF11 mRNA (PMID 27188386)
- [NOG protein co-treated with Valproic Acid co-treated with dorsomorphin co-treated with 4-(5-benzo(1,3)dioxol-5-yl-4-pyridin-2-yl-1H-imidazol-2-yl)benzamide] results in increased expression of IGSF11 mRNA (PMID 27188386)
- [NOG protein co-treated with mercuric bromide co-treated with dorsomorphin co-treated with 4-(5-benzo(1,3)dioxol-5-yl-4-pyridin-2-yl-1H-imidazol-2-yl)benzamide] results in decreased expression of IGSF21 mRNA (PMID 27188386)
- [NOG protein co-treated with Panobinostat co-treated with dorsomorphin co-treated with 4-(5-benzo(1,3)dioxol-5-yl-4-pyridin-2-yl-1H-imidazol-2-yl)benzamide] results in decreased expression of IGSF21 mRNA (PMID 27188386)
- [NOG protein co-treated with Phenylmercuric Acetate co-treated with dorsomorphin co-treated with 4-(5-benzo(1,3)dioxol-5-yl-4-pyridin-2-yl-1H-imidazol-2-yl)benzamide] results in decreased expression of IGSF21 mRNA (PMID 27188386)
- [NOG protein co-treated with Valproic Acid co-treated with dorsomorphin co-treated with 4-(5-benzo(1,3)dioxol-5-yl-4-pyridin-2-yl-1H-imidazol-2-yl)benzamide] results in decreased expression of IGSF21 mRNA (PMID 27188386)
- [NOG protein co-treated with Valproic Acid co-treated with dorsomorphin co-treated with 4-(5-benzo(1,3)dioxol-5-yl-4-pyridin-2-yl-1H-imidazol-2-yl)benzamide] results in increased expression of IGSF3 mRNA (PMID 27188386)
- [NOG protein co-treated with p-Chloromercuribenzoic Acid co-treated with dorsomorphin co-treated with 4-(5-benzo(1,3)dioxol-5-yl-4-pyridin-2-yl-1H-imidazol-2-yl)benzamide] results in decreased expression of IGSF5 mRNA (PMID 27188386)
- [4-(5-benzo(1,3)dioxol-5-yl-4-pyridin-2-yl-1H-imidazol-2-yl)benzamide co-treated with Tretinoin] inhibits the reaction [Chir 99021 results in increased expression of IHH mRNA] (PMID 31711903)
- 4-(5-benzo(1,3)dioxol-5-yl-4-pyridin-2-yl-1H-imidazol-2-yl)benzamide inhibits the reaction [Chir 99021 results in increased expression of IHH mRNA] (PMID 31711903)
- [NOG protein co-treated with Phenylmercuric Acetate co-treated with dorsomorphin co-treated with 4-(5-benzo(1,3)dioxol-5-yl-4-pyridin-2-yl-1H-imidazol-2-yl)benzamide] results in increased expression of IKBIP mRNA (PMID 27188386)
- [NOG protein co-treated with entinostat co-treated with dorsomorphin co-treated with 4-(5-benzo(1,3)dioxol-5-yl-4-pyridin-2-yl-1H-imidazol-2-yl)benzamide] results in decreased expression of IKZF2 mRNA (PMID 27188386)
- 4-(5-benzo(1,3)dioxol-5-yl-4-pyridin-2-yl-1H-imidazol-2-yl)benzamide inhibits the reaction [INHBA protein results in increased secretion of IL11 protein] (PMID 20074812)
- [NOG protein co-treated with entinostat co-treated with dorsomorphin co-treated with 4-(5-benzo(1,3)dioxol-5-yl-4-pyridin-2-yl-1H-imidazol-2-yl)benzamide] results in increased expression of IL11 mRNA (PMID 27188386)
- [NOG protein co-treated with Phenylmercuric Acetate co-treated with dorsomorphin co-treated with 4-(5-benzo(1,3)dioxol-5-yl-4-pyridin-2-yl-1H-imidazol-2-yl)benzamide] results in increased expression of IL11 mRNA (PMID 27188386)
- [NOG protein co-treated with mercuric bromide co-treated with dorsomorphin co-treated with 4-(5-benzo(1,3)dioxol-5-yl-4-pyridin-2-yl-1H-imidazol-2-yl)benzamide] results in increased expression of IL13RA1 mRNA (PMID 27188386)
- [NOG protein co-treated with Phenylmercuric Acetate co-treated with dorsomorphin co-treated with 4-(5-benzo(1,3)dioxol-5-yl-4-pyridin-2-yl-1H-imidazol-2-yl)benzamide] results in increased expression of IL13RA1 mRNA (PMID 27188386)
- [NOG protein co-treated with trichostatin A co-treated with dorsomorphin co-treated with 4-(5-benzo(1,3)dioxol-5-yl-4-pyridin-2-yl-1H-imidazol-2-yl)benzamide] results in increased expression of IL13RA1 mRNA (PMID 27188386)
- [NOG protein co-treated with Valproic Acid co-treated with dorsomorphin co-treated with 4-(5-benzo(1,3)dioxol-5-yl-4-pyridin-2-yl-1H-imidazol-2-yl)benzamide] results in increased expression of IL17RA mRNA (PMID 27188386)
- [NOG protein co-treated with belinostat co-treated with dorsomorphin co-treated with 4-(5-benzo(1,3)dioxol-5-yl-4-pyridin-2-yl-1H-imidazol-2-yl)benzamide] results in decreased expression of IL17RD mRNA (PMID 27188386)
- [NOG protein co-treated with entinostat co-treated with dorsomorphin co-treated with 4-(5-benzo(1,3)dioxol-5-yl-4-pyridin-2-yl-1H-imidazol-2-yl)benzamide] results in decreased expression of IL17RD mRNA (PMID 27188386)
- [NOG protein co-treated with Panobinostat co-treated with dorsomorphin co-treated with 4-(5-benzo(1,3)dioxol-5-yl-4-pyridin-2-yl-1H-imidazol-2-yl)benzamide] results in decreased expression of IL17RD mRNA (PMID 27188386)
- [NOG protein co-treated with trichostatin A co-treated with dorsomorphin co-treated with 4-(5-benzo(1,3)dioxol-5-yl-4-pyridin-2-yl-1H-imidazol-2-yl)benzamide] results in decreased expression of IL17RD mRNA (PMID 27188386)
- [NOG protein co-treated with Valproic Acid co-treated with dorsomorphin co-treated with 4-(5-benzo(1,3)dioxol-5-yl-4-pyridin-2-yl-1H-imidazol-2-yl)benzamide] results in decreased expression of IL17RD mRNA (PMID 27188386)
- [NOG protein co-treated with Phenylmercuric Acetate co-treated with dorsomorphin co-treated with 4-(5-benzo(1,3)dioxol-5-yl-4-pyridin-2-yl-1H-imidazol-2-yl)benzamide] results in increased expression of IL1R1 mRNA (PMID 27188386)
- [NOG protein co-treated with Valproic Acid co-treated with dorsomorphin co-treated with 4-(5-benzo(1,3)dioxol-5-yl-4-pyridin-2-yl-1H-imidazol-2-yl)benzamide] results in increased expression of IL1R1 mRNA (PMID 27188386)
- [NOG protein co-treated with mercuric bromide co-treated with dorsomorphin co-treated with 4-(5-benzo(1,3)dioxol-5-yl-4-pyridin-2-yl-1H-imidazol-2-yl)benzamide] results in decreased expression of IL1RAP mRNA (PMID 27188386)
- [NOG protein co-treated with Phenylmercuric Acetate co-treated with dorsomorphin co-treated with 4-(5-benzo(1,3)dioxol-5-yl-4-pyridin-2-yl-1H-imidazol-2-yl)benzamide] results in decreased expression of IL1RAP mRNA (PMID 27188386)
- [NOG protein co-treated with entinostat co-treated with dorsomorphin co-treated with 4-(5-benzo(1,3)dioxol-5-yl-4-pyridin-2-yl-1H-imidazol-2-yl)benzamide] results in decreased expression of IL1RAPL1 mRNA (PMID 27188386)
- [NOG protein co-treated with Panobinostat co-treated with dorsomorphin co-treated with 4-(5-benzo(1,3)dioxol-5-yl-4-pyridin-2-yl-1H-imidazol-2-yl)benzamide] results in decreased expression of IL1RAPL1 mRNA (PMID 27188386)
- [NOG protein co-treated with p-Chloromercuribenzoic Acid co-treated with dorsomorphin co-treated with 4-(5-benzo(1,3)dioxol-5-yl-4-pyridin-2-yl-1H-imidazol-2-yl)benzamide] results in decreased expression of IL1RAPL1 mRNA (PMID 27188386)
- [NOG protein co-treated with Phenylmercuric Acetate co-treated with dorsomorphin co-treated with 4-(5-benzo(1,3)dioxol-5-yl-4-pyridin-2-yl-1H-imidazol-2-yl)benzamide] results in decreased expression of IL1RAPL1 mRNA (PMID 27188386)
- [NOG protein co-treated with trichostatin A co-treated with dorsomorphin co-treated with 4-(5-benzo(1,3)dioxol-5-yl-4-pyridin-2-yl-1H-imidazol-2-yl)benzamide] results in decreased expression of IL1RAPL1 mRNA (PMID 27188386)
- [NOG protein co-treated with Valproic Acid co-treated with dorsomorphin co-treated with 4-(5-benzo(1,3)dioxol-5-yl-4-pyridin-2-yl-1H-imidazol-2-yl)benzamide] results in decreased expression of IL1RAPL1 mRNA (PMID 27188386)
- [NOG protein co-treated with belinostat co-treated with dorsomorphin co-treated with 4-(5-benzo(1,3)dioxol-5-yl-4-pyridin-2-yl-1H-imidazol-2-yl)benzamide] results in increased expression of IL20RB mRNA (PMID 27188386)
- [NOG protein co-treated with entinostat co-treated with dorsomorphin co-treated with 4-(5-benzo(1,3)dioxol-5-yl-4-pyridin-2-yl-1H-imidazol-2-yl)benzamide] results in increased expression of IL20RB mRNA (PMID 27188386)
- [NOG protein co-treated with Panobinostat co-treated with dorsomorphin co-treated with 4-(5-benzo(1,3)dioxol-5-yl-4-pyridin-2-yl-1H-imidazol-2-yl)benzamide] results in increased expression of IL20RB mRNA (PMID 27188386)
- [NOG protein co-treated with Valproic Acid co-treated with dorsomorphin co-treated with 4-(5-benzo(1,3)dioxol-5-yl-4-pyridin-2-yl-1H-imidazol-2-yl)benzamide] results in increased expression of IL20RB mRNA (PMID 27188386)
- [NOG protein co-treated with Vorinostat co-treated with dorsomorphin co-treated with 4-(5-benzo(1,3)dioxol-5-yl-4-pyridin-2-yl-1H-imidazol-2-yl)benzamide] results in increased expression of IL20RB mRNA (PMID 27188386)
- [NOG protein co-treated with entinostat co-treated with dorsomorphin co-treated with 4-(5-benzo(1,3)dioxol-5-yl-4-pyridin-2-yl-1H-imidazol-2-yl)benzamide] results in increased expression of IL27RA mRNA (PMID 27188386)
- [NOG protein co-treated with Panobinostat co-treated with dorsomorphin co-treated with 4-(5-benzo(1,3)dioxol-5-yl-4-pyridin-2-yl-1H-imidazol-2-yl)benzamide] results in increased expression of IL27RA mRNA (PMID 27188386)
- [NOG protein co-treated with trichostatin A co-treated with dorsomorphin co-treated with 4-(5-benzo(1,3)dioxol-5-yl-4-pyridin-2-yl-1H-imidazol-2-yl)benzamide] results in increased expression of IL27RA mRNA (PMID 27188386)
- [NOG protein co-treated with Phenylmercuric Acetate co-treated with dorsomorphin co-treated with 4-(5-benzo(1,3)dioxol-5-yl-4-pyridin-2-yl-1H-imidazol-2-yl)benzamide] results in increased expression of IL6 mRNA (PMID 27188386)
- [NOG protein co-treated with Valproic Acid co-treated with dorsomorphin co-treated with 4-(5-benzo(1,3)dioxol-5-yl-4-pyridin-2-yl-1H-imidazol-2-yl)benzamide] results in increased expression of IL6 mRNA (PMID 27188386)
- [NOG protein co-treated with entinostat co-treated with dorsomorphin co-treated with 4-(5-benzo(1,3)dioxol-5-yl-4-pyridin-2-yl-1H-imidazol-2-yl)benzamide] results in increased expression of IL6R mRNA (PMID 27188386)
- [NOG protein co-treated with mercuric bromide co-treated with dorsomorphin co-treated with 4-(5-benzo(1,3)dioxol-5-yl-4-pyridin-2-yl-1H-imidazol-2-yl)benzamide] results in increased expression of IL6R mRNA (PMID 27188386)
- [NOG protein co-treated with Phenylmercuric Acetate co-treated with dorsomorphin co-treated with 4-(5-benzo(1,3)dioxol-5-yl-4-pyridin-2-yl-1H-imidazol-2-yl)benzamide] results in increased expression of IL6R mRNA (PMID 27188386)
- [NOG protein co-treated with Phenylmercuric Acetate co-treated with dorsomorphin co-treated with 4-(5-benzo(1,3)dioxol-5-yl-4-pyridin-2-yl-1H-imidazol-2-yl)benzamide] results in increased expression of IL6ST mRNA (PMID 27188386)
- [NOG protein co-treated with entinostat co-treated with dorsomorphin co-treated with 4-(5-benzo(1,3)dioxol-5-yl-4-pyridin-2-yl-1H-imidazol-2-yl)benzamide] results in decreased expression of ILDR2 mRNA (PMID 27188386)
- [NOG protein co-treated with trichostatin A co-treated with dorsomorphin co-treated with 4-(5-benzo(1,3)dioxol-5-yl-4-pyridin-2-yl-1H-imidazol-2-yl)benzamide] results in decreased expression of ILDR2 mRNA (PMID 27188386)
- [NOG protein co-treated with Valproic Acid co-treated with dorsomorphin co-treated with 4-(5-benzo(1,3)dioxol-5-yl-4-pyridin-2-yl-1H-imidazol-2-yl)benzamide] results in decreased expression of ILDR2 mRNA (PMID 27188386)
- [NOG protein co-treated with methylmercuric chloride co-treated with dorsomorphin co-treated with 4-(5-benzo(1,3)dioxol-5-yl-4-pyridin-2-yl-1H-imidazol-2-yl)benzamide] results in increased expression of ILF3 mRNA (PMID 27188386)
- [NOG protein co-treated with trichostatin A co-treated with dorsomorphin co-treated with 4-(5-benzo(1,3)dioxol-5-yl-4-pyridin-2-yl-1H-imidazol-2-yl)benzamide] results in decreased expression of ILF3 mRNA (PMID 27188386)
- [NOG protein co-treated with trichostatin A co-treated with dorsomorphin co-treated with 4-(5-benzo(1,3)dioxol-5-yl-4-pyridin-2-yl-1H-imidazol-2-yl)benzamide] results in decreased expression of IMMP1L mRNA (PMID 27188386)
- [NOG protein co-treated with Valproic Acid co-treated with dorsomorphin co-treated with 4-(5-benzo(1,3)dioxol-5-yl-4-pyridin-2-yl-1H-imidazol-2-yl)benzamide] results in increased expression of IMP4 mRNA (PMID 27188386)
- [NOG protein co-treated with Phenylmercuric Acetate co-treated with dorsomorphin co-treated with 4-(5-benzo(1,3)dioxol-5-yl-4-pyridin-2-yl-1H-imidazol-2-yl)benzamide] results in decreased expression of IMPDH2 mRNA (PMID 27188386)
- [NOG protein co-treated with Valproic Acid co-treated with dorsomorphin co-treated with 4-(5-benzo(1,3)dioxol-5-yl-4-pyridin-2-yl-1H-imidazol-2-yl)benzamide] results in increased expression of IMPG1 mRNA (PMID 27188386)
- [NOG protein co-treated with Phenylmercuric Acetate co-treated with dorsomorphin co-treated with 4-(5-benzo(1,3)dioxol-5-yl-4-pyridin-2-yl-1H-imidazol-2-yl)benzamide] results in increased expression of INAFM2 mRNA (PMID 27188386)
- [NOG protein co-treated with Valproic Acid co-treated with dorsomorphin co-treated with 4-(5-benzo(1,3)dioxol-5-yl-4-pyridin-2-yl-1H-imidazol-2-yl)benzamide] results in increased expression of INAFM2 mRNA (PMID 27188386)
- [NOG protein co-treated with trichostatin A co-treated with dorsomorphin co-treated with 4-(5-benzo(1,3)dioxol-5-yl-4-pyridin-2-yl-1H-imidazol-2-yl)benzamide] results in decreased expression of INAVA mRNA (PMID 27188386)
- [NOG protein co-treated with Valproic Acid co-treated with dorsomorphin co-treated with 4-(5-benzo(1,3)dioxol-5-yl-4-pyridin-2-yl-1H-imidazol-2-yl)benzamide] results in decreased expression of INAVA mRNA (PMID 27188386)
- [NOG protein co-treated with entinostat co-treated with dorsomorphin co-treated with 4-(5-benzo(1,3)dioxol-5-yl-4-pyridin-2-yl-1H-imidazol-2-yl)benzamide] results in increased expression of INF2 mRNA (PMID 27188386)
- [NOG protein co-treated with mercuric bromide co-treated with dorsomorphin co-treated with 4-(5-benzo(1,3)dioxol-5-yl-4-pyridin-2-yl-1H-imidazol-2-yl)benzamide] results in increased expression of INF2 mRNA (PMID 27188386)
- [NOG protein co-treated with Panobinostat co-treated with dorsomorphin co-treated with 4-(5-benzo(1,3)dioxol-5-yl-4-pyridin-2-yl-1H-imidazol-2-yl)benzamide] results in increased expression of INF2 mRNA (PMID 27188386)
- [NOG protein co-treated with Phenylmercuric Acetate co-treated with dorsomorphin co-treated with 4-(5-benzo(1,3)dioxol-5-yl-4-pyridin-2-yl-1H-imidazol-2-yl)benzamide] results in increased expression of INF2 mRNA (PMID 27188386)
- [NOG protein co-treated with Valproic Acid co-treated with dorsomorphin co-treated with 4-(5-benzo(1,3)dioxol-5-yl-4-pyridin-2-yl-1H-imidazol-2-yl)benzamide] results in increased expression of INF2 mRNA (PMID 27188386)
- [NOG protein co-treated with p-Chloromercuribenzoic Acid co-treated with dorsomorphin co-treated with 4-(5-benzo(1,3)dioxol-5-yl-4-pyridin-2-yl-1H-imidazol-2-yl)benzamide] results in decreased expression of ING3 mRNA (PMID 27188386)
- [NOG protein co-treated with trichostatin A co-treated with dorsomorphin co-treated with 4-(5-benzo(1,3)dioxol-5-yl-4-pyridin-2-yl-1H-imidazol-2-yl)benzamide] results in decreased expression of ING4 mRNA (PMID 27188386)
- [NOG protein co-treated with Valproic Acid co-treated with dorsomorphin co-treated with 4-(5-benzo(1,3)dioxol-5-yl-4-pyridin-2-yl-1H-imidazol-2-yl)benzamide] results in decreased expression of ING4 mRNA (PMID 27188386)
- [NOG protein co-treated with Valproic Acid co-treated with dorsomorphin co-treated with 4-(5-benzo(1,3)dioxol-5-yl-4-pyridin-2-yl-1H-imidazol-2-yl)benzamide] results in decreased expression of ING5 mRNA (PMID 27188386)
- 4-(5-benzo(1,3)dioxol-5-yl-4-pyridin-2-yl-1H-imidazol-2-yl)benzamide inhibits the reaction [INHBA protein results in increased expression of SERPINE1 mRNA] (PMID 22286157)
- 4-(5-benzo(1,3)dioxol-5-yl-4-pyridin-2-yl-1H-imidazol-2-yl)benzamide inhibits the reaction [INHBA protein results in increased expression of TF mRNA] (PMID 22286157)
- 4-(5-benzo(1,3)dioxol-5-yl-4-pyridin-2-yl-1H-imidazol-2-yl)benzamide inhibits the reaction [INHBA protein results in increased phosphorylation of SMAD2 protein] (PMID 20074812)
- [NOG protein co-treated with belinostat co-treated with dorsomorphin co-treated with 4-(5-benzo(1,3)dioxol-5-yl-4-pyridin-2-yl-1H-imidazol-2-yl)benzamide] results in increased expression of INHBA mRNA (PMID 27188386)
- [NOG protein co-treated with entinostat co-treated with dorsomorphin co-treated with 4-(5-benzo(1,3)dioxol-5-yl-4-pyridin-2-yl-1H-imidazol-2-yl)benzamide] results in increased expression of INHBA mRNA (PMID 27188386)
- [NOG protein co-treated with Phenylmercuric Acetate co-treated with dorsomorphin co-treated with 4-(5-benzo(1,3)dioxol-5-yl-4-pyridin-2-yl-1H-imidazol-2-yl)benzamide] results in increased expression of INHBA mRNA (PMID 27188386)
- [NOG protein co-treated with Valproic Acid co-treated with dorsomorphin co-treated with 4-(5-benzo(1,3)dioxol-5-yl-4-pyridin-2-yl-1H-imidazol-2-yl)benzamide] results in increased expression of INHBA mRNA (PMID 27188386)
- [NOG protein co-treated with entinostat co-treated with dorsomorphin co-treated with 4-(5-benzo(1,3)dioxol-5-yl-4-pyridin-2-yl-1H-imidazol-2-yl)benzamide] results in increased expression of INHBE mRNA (PMID 27188386)
- [NOG protein co-treated with mercuric bromide co-treated with dorsomorphin co-treated with 4-(5-benzo(1,3)dioxol-5-yl-4-pyridin-2-yl-1H-imidazol-2-yl)benzamide] results in increased expression of INHBE mRNA (PMID 27188386)
- [NOG protein co-treated with Panobinostat co-treated with dorsomorphin co-treated with 4-(5-benzo(1,3)dioxol-5-yl-4-pyridin-2-yl-1H-imidazol-2-yl)benzamide] results in increased expression of INHBE mRNA (PMID 27188386)
- [NOG protein co-treated with p-Chloromercuribenzoic Acid co-treated with dorsomorphin co-treated with 4-(5-benzo(1,3)dioxol-5-yl-4-pyridin-2-yl-1H-imidazol-2-yl)benzamide] results in increased expression of INHBE mRNA (PMID 27188386)
- [NOG protein co-treated with Phenylmercuric Acetate co-treated with dorsomorphin co-treated with 4-(5-benzo(1,3)dioxol-5-yl-4-pyridin-2-yl-1H-imidazol-2-yl)benzamide] results in increased expression of INHBE mRNA (PMID 27188386)
- [NOG protein co-treated with Phenylmercuric Acetate co-treated with dorsomorphin co-treated with 4-(5-benzo(1,3)dioxol-5-yl-4-pyridin-2-yl-1H-imidazol-2-yl)benzamide] results in decreased expression of INMT mRNA (PMID 27188386)
- [NOG protein co-treated with Valproic Acid co-treated with dorsomorphin co-treated with 4-(5-benzo(1,3)dioxol-5-yl-4-pyridin-2-yl-1H-imidazol-2-yl)benzamide] results in decreased expression of INMT mRNA (PMID 27188386)
- [NOG protein co-treated with mercuric bromide co-treated with dorsomorphin co-treated with 4-(5-benzo(1,3)dioxol-5-yl-4-pyridin-2-yl-1H-imidazol-2-yl)benzamide] results in decreased expression of INO80D mRNA (PMID 27188386)
- [NOG protein co-treated with Phenylmercuric Acetate co-treated with dorsomorphin co-treated with 4-(5-benzo(1,3)dioxol-5-yl-4-pyridin-2-yl-1H-imidazol-2-yl)benzamide] results in decreased expression of INO80D mRNA (PMID 27188386)
- [NOG protein co-treated with Phenylmercuric Acetate co-treated with dorsomorphin co-treated with 4-(5-benzo(1,3)dioxol-5-yl-4-pyridin-2-yl-1H-imidazol-2-yl)benzamide] results in increased expression of INPP1 mRNA (PMID 27188386)
- [NOG protein co-treated with Panobinostat co-treated with dorsomorphin co-treated with 4-(5-benzo(1,3)dioxol-5-yl-4-pyridin-2-yl-1H-imidazol-2-yl)benzamide] results in increased expression of INPP4B mRNA (PMID 27188386)
- [NOG protein co-treated with Phenylmercuric Acetate co-treated with dorsomorphin co-treated with 4-(5-benzo(1,3)dioxol-5-yl-4-pyridin-2-yl-1H-imidazol-2-yl)benzamide] results in increased expression of INPP4B mRNA (PMID 27188386)
- [NOG protein co-treated with trichostatin A co-treated with dorsomorphin co-treated with 4-(5-benzo(1,3)dioxol-5-yl-4-pyridin-2-yl-1H-imidazol-2-yl)benzamide] results in increased expression of INPP4B mRNA (PMID 27188386)
- [NOG protein co-treated with Valproic Acid co-treated with dorsomorphin co-treated with 4-(5-benzo(1,3)dioxol-5-yl-4-pyridin-2-yl-1H-imidazol-2-yl)benzamide] results in increased expression of INPP4B mRNA (PMID 27188386)
- [NOG protein co-treated with Vorinostat co-treated with dorsomorphin co-treated with 4-(5-benzo(1,3)dioxol-5-yl-4-pyridin-2-yl-1H-imidazol-2-yl)benzamide] results in increased expression of INPP4B mRNA (PMID 27188386)
- [NOG protein co-treated with entinostat co-treated with dorsomorphin co-treated with 4-(5-benzo(1,3)dioxol-5-yl-4-pyridin-2-yl-1H-imidazol-2-yl)benzamide] results in increased expression of INPP5D mRNA (PMID 27188386)
- [NOG protein co-treated with mercuric bromide co-treated with dorsomorphin co-treated with 4-(5-benzo(1,3)dioxol-5-yl-4-pyridin-2-yl-1H-imidazol-2-yl)benzamide] results in increased expression of INPP5D mRNA (PMID 27188386)
- [NOG protein co-treated with methylmercuric chloride co-treated with dorsomorphin co-treated with 4-(5-benzo(1,3)dioxol-5-yl-4-pyridin-2-yl-1H-imidazol-2-yl)benzamide] results in increased expression of INPP5D mRNA (PMID 27188386)
- [NOG protein co-treated with Panobinostat co-treated with dorsomorphin co-treated with 4-(5-benzo(1,3)dioxol-5-yl-4-pyridin-2-yl-1H-imidazol-2-yl)benzamide] results in increased expression of INPP5D mRNA (PMID 27188386)
- [NOG protein co-treated with p-Chloromercuribenzoic Acid co-treated with dorsomorphin co-treated with 4-(5-benzo(1,3)dioxol-5-yl-4-pyridin-2-yl-1H-imidazol-2-yl)benzamide] results in increased expression of INPP5D mRNA (PMID 27188386)
- [NOG protein co-treated with Phenylmercuric Acetate co-treated with dorsomorphin co-treated with 4-(5-benzo(1,3)dioxol-5-yl-4-pyridin-2-yl-1H-imidazol-2-yl)benzamide] results in increased expression of INPP5D mRNA (PMID 27188386)
- [NOG protein co-treated with Valproic Acid co-treated with dorsomorphin co-treated with 4-(5-benzo(1,3)dioxol-5-yl-4-pyridin-2-yl-1H-imidazol-2-yl)benzamide] results in increased expression of INPP5D mRNA (PMID 27188386)
- [NOG protein co-treated with Valproic Acid co-treated with dorsomorphin co-treated with 4-(5-benzo(1,3)dioxol-5-yl-4-pyridin-2-yl-1H-imidazol-2-yl)benzamide] results in increased expression of INPP5F mRNA (PMID 27188386)
- [NOG protein co-treated with Panobinostat co-treated with dorsomorphin co-treated with 4-(5-benzo(1,3)dioxol-5-yl-4-pyridin-2-yl-1H-imidazol-2-yl)benzamide] results in increased expression of INSC mRNA (PMID 27188386)
- [NOG protein co-treated with trichostatin A co-treated with dorsomorphin co-treated with 4-(5-benzo(1,3)dioxol-5-yl-4-pyridin-2-yl-1H-imidazol-2-yl)benzamide] results in increased expression of INSC mRNA (PMID 27188386)
- [NOG protein co-treated with Valproic Acid co-treated with dorsomorphin co-treated with 4-(5-benzo(1,3)dioxol-5-yl-4-pyridin-2-yl-1H-imidazol-2-yl)benzamide] results in increased expression of INSC mRNA (PMID 27188386)
- [NOG protein co-treated with Vorinostat co-treated with dorsomorphin co-treated with 4-(5-benzo(1,3)dioxol-5-yl-4-pyridin-2-yl-1H-imidazol-2-yl)benzamide] results in increased expression of INSC mRNA (PMID 27188386)
- [NOG protein co-treated with mercuric bromide co-treated with dorsomorphin co-treated with 4-(5-benzo(1,3)dioxol-5-yl-4-pyridin-2-yl-1H-imidazol-2-yl)benzamide] results in decreased expression of INSIG1 mRNA (PMID 27188386)
- [NOG protein co-treated with p-Chloromercuribenzoic Acid co-treated with dorsomorphin co-treated with 4-(5-benzo(1,3)dioxol-5-yl-4-pyridin-2-yl-1H-imidazol-2-yl)benzamide] results in decreased expression of INSIG1 mRNA (PMID 27188386)
- [NOG protein co-treated with Phenylmercuric Acetate co-treated with dorsomorphin co-treated with 4-(5-benzo(1,3)dioxol-5-yl-4-pyridin-2-yl-1H-imidazol-2-yl)benzamide] results in decreased expression of INSIG1 mRNA (PMID 27188386)
- [NOG protein co-treated with Phenylmercuric Acetate co-treated with dorsomorphin co-treated with 4-(5-benzo(1,3)dioxol-5-yl-4-pyridin-2-yl-1H-imidazol-2-yl)benzamide] results in increased expression of INSM1 mRNA (PMID 27188386)
- [NOG protein co-treated with Valproic Acid co-treated with dorsomorphin co-treated with 4-(5-benzo(1,3)dioxol-5-yl-4-pyridin-2-yl-1H-imidazol-2-yl)benzamide] results in decreased expression of INSM1 mRNA (PMID 27188386)
- [NOG protein co-treated with Phenylmercuric Acetate co-treated with dorsomorphin co-treated with 4-(5-benzo(1,3)dioxol-5-yl-4-pyridin-2-yl-1H-imidazol-2-yl)benzamide] results in increased expression of INTS11 mRNA (PMID 27188386)
- [NOG protein co-treated with Phenylmercuric Acetate co-treated with dorsomorphin co-treated with 4-(5-benzo(1,3)dioxol-5-yl-4-pyridin-2-yl-1H-imidazol-2-yl)benzamide] results in decreased expression of INTS6 mRNA (PMID 27188386)
- [NOG protein co-treated with trichostatin A co-treated with dorsomorphin co-treated with 4-(5-benzo(1,3)dioxol-5-yl-4-pyridin-2-yl-1H-imidazol-2-yl)benzamide] results in decreased expression of INTS6 mRNA (PMID 27188386)
- [NOG protein co-treated with Valproic Acid co-treated with dorsomorphin co-treated with 4-(5-benzo(1,3)dioxol-5-yl-4-pyridin-2-yl-1H-imidazol-2-yl)benzamide] results in decreased expression of INTS6 mRNA (PMID 27188386)
- [NOG protein co-treated with Valproic Acid co-treated with dorsomorphin co-treated with 4-(5-benzo(1,3)dioxol-5-yl-4-pyridin-2-yl-1H-imidazol-2-yl)benzamide] results in decreased expression of INTS7 mRNA (PMID 27188386)
- [NOG protein co-treated with Phenylmercuric Acetate co-treated with dorsomorphin co-treated with 4-(5-benzo(1,3)dioxol-5-yl-4-pyridin-2-yl-1H-imidazol-2-yl)benzamide] results in increased expression of IP6K3 mRNA (PMID 27188386)
- [NOG protein co-treated with Valproic Acid co-treated with dorsomorphin co-treated with 4-(5-benzo(1,3)dioxol-5-yl-4-pyridin-2-yl-1H-imidazol-2-yl)benzamide] results in increased expression of IP6K3 mRNA (PMID 27188386)
- [NOG protein co-treated with Phenylmercuric Acetate co-treated with dorsomorphin co-treated with 4-(5-benzo(1,3)dioxol-5-yl-4-pyridin-2-yl-1H-imidazol-2-yl)benzamide] results in decreased expression of IPO5 mRNA (PMID 27188386)
- [NOG protein co-treated with trichostatin A co-treated with dorsomorphin co-treated with 4-(5-benzo(1,3)dioxol-5-yl-4-pyridin-2-yl-1H-imidazol-2-yl)benzamide] results in decreased expression of IPO5 mRNA (PMID 27188386)
- [NOG protein co-treated with Valproic Acid co-treated with dorsomorphin co-treated with 4-(5-benzo(1,3)dioxol-5-yl-4-pyridin-2-yl-1H-imidazol-2-yl)benzamide] results in decreased expression of IPO5 mRNA (PMID 27188386)
- [NOG protein co-treated with trichostatin A co-treated with dorsomorphin co-treated with 4-(5-benzo(1,3)dioxol-5-yl-4-pyridin-2-yl-1H-imidazol-2-yl)benzamide] results in decreased expression of IPO9 mRNA (PMID 27188386)
- [NOG protein co-treated with trichostatin A co-treated with dorsomorphin co-treated with 4-(5-benzo(1,3)dioxol-5-yl-4-pyridin-2-yl-1H-imidazol-2-yl)benzamide] results in decreased expression of IPP mRNA (PMID 27188386)
- [NOG protein co-treated with Valproic Acid co-treated with dorsomorphin co-treated with 4-(5-benzo(1,3)dioxol-5-yl-4-pyridin-2-yl-1H-imidazol-2-yl)benzamide] results in decreased expression of IPP mRNA (PMID 27188386)
- [NOG protein co-treated with entinostat co-treated with dorsomorphin co-treated with 4-(5-benzo(1,3)dioxol-5-yl-4-pyridin-2-yl-1H-imidazol-2-yl)benzamide] results in increased expression of IPW mRNA (PMID 27188386)
- [NOG protein co-treated with mercuric bromide co-treated with dorsomorphin co-treated with 4-(5-benzo(1,3)dioxol-5-yl-4-pyridin-2-yl-1H-imidazol-2-yl)benzamide] results in decreased expression of IPW mRNA (PMID 27188386)
- [NOG protein co-treated with Panobinostat co-treated with dorsomorphin co-treated with 4-(5-benzo(1,3)dioxol-5-yl-4-pyridin-2-yl-1H-imidazol-2-yl)benzamide] results in decreased expression of IPW mRNA (PMID 27188386)
- [NOG protein co-treated with Phenylmercuric Acetate co-treated with dorsomorphin co-treated with 4-(5-benzo(1,3)dioxol-5-yl-4-pyridin-2-yl-1H-imidazol-2-yl)benzamide] results in decreased expression of IPW mRNA (PMID 27188386)
- [NOG protein co-treated with trichostatin A co-treated with dorsomorphin co-treated with 4-(5-benzo(1,3)dioxol-5-yl-4-pyridin-2-yl-1H-imidazol-2-yl)benzamide] results in decreased expression of IPW mRNA (PMID 27188386)
- [NOG protein co-treated with Valproic Acid co-treated with dorsomorphin co-treated with 4-(5-benzo(1,3)dioxol-5-yl-4-pyridin-2-yl-1H-imidazol-2-yl)benzamide] results in decreased expression of IPW mRNA (PMID 27188386)
- [NOG protein co-treated with mercuric bromide co-treated with dorsomorphin co-treated with 4-(5-benzo(1,3)dioxol-5-yl-4-pyridin-2-yl-1H-imidazol-2-yl)benzamide] results in decreased expression of IQCE mRNA (PMID 27188386)
- [NOG protein co-treated with Phenylmercuric Acetate co-treated with dorsomorphin co-treated with 4-(5-benzo(1,3)dioxol-5-yl-4-pyridin-2-yl-1H-imidazol-2-yl)benzamide] results in decreased expression of IQCH mRNA (PMID 27188386)
